L-Rhamno-1,4-lactone (cpd01916) in ModelSEED biochemistry

formula C6H10O5, charge 0, mass 162.0; SMILES C[C@H](O)[C@@H]1OC(=O)[C@H](O)[C@@H]1O; InChIKey VASLEPDZAKCNJX-KLVWXMOXSA-N

Synonyms: (3R,4S,5S)-3,4-dihydroxy-5-[(1S)-1-hydroxyethyl]oxolan-2-one; 3,4-dihydroxy-5-(1-hydroxyethyl)tetrahydrofuran-2-one; 6-deoxy-L-mannono-1,4-lactone; L-Rhamnono-1,4-lactone; L-rhamnono-1,4-lactone; L-rhamnono-gamma-lactone

KEGG C02991; MetaCyc L-RHAMNONO-14-LACTONE; ChEBI 17937

Formed in:
- NAD + L-Rhamnofuranose <=> NADH + H+ + L-Rhamno-1,4-lactone (rxn02770, EC 1.1.1.173)
- NADP + L-Rhamnofuranose <=> NADPH + H+ + L-Rhamno-1,4-lactone (rxn22478, EC 1.1.1.-, 1.1.1.377)
- L-Rhamnofuranose + NAD-P-OR-NOP <=> H+ + L-Rhamno-1,4-lactone + NADH-P-OR-NOP (rxn42108, EC 1.1.1.378)
Consumed in:
- H2O + L-Rhamno-1,4-lactone => H+ + L-Rhamnonate (rxn02675, EC 3.1.1.65)